Glycan: (Gal)2 (GlcNAc)2 (Ser/Thr)1
KEGG glycan G00238

## Properties
* Mass: 730.7 (Ser/Thr)
* Composition: (Gal)2 (GlcNAc)2 (Ser/Thr)1

## Cross-references
* GlyTouCan: G95185OU
* JCGGDB: JCGG-STR007963

## References
* Lowe JB. Glycosylation in the control of selectin counter-receptor structure and function. Immunol Rev 186:19-36 (2002) PMID:12234359
